Candidate Homo sapiens genes, from OCR of the figure and alias matching: BRAF, KRAS, IGFBP7, MLH1, MGMT

Caption: Sessile serrated and traditional serrated pathways. The first pathway consists of molecular profile cancers which are CpG island methylator phenotype-high (CIMP-high) and BRAF mutation positive with microsatellite instability being high (MSI-H) or stability (MMS). The precursor of these cancers may be MVHP and SSA. The second pathway consists of CpG island methylator phenotype-low (CIMP-low), KRAS mutations positive with microsatellite stability or instability being low (MSI-L). The precursor lesion in this second pathway may be TSA. MVHP: microvesicular hyperplastic polyp; SSA: sessile serrated adenoma; TSA: traditional serrated adenoma.
Paper: Serrated Polyps and Their Alternative Pathway to the Colorectal Cancer: A Systematic Review. Łukasz Szylberg, et al. Gastroenterol Res Pract. 2015;2015:573814. PMC4405010, F1
Pathway figure: Sessile serrated and traditional serrated pathways
